Reactions and enzymes of one metabolic pathway
- pyruvate synthase (EC 1.2.7.1); 2-oxoacid oxidoreductase (ferredoxin) (EC 1.2.7.11); 3-methyl-2-oxobutanoate dehydrogenase (ferredoxin) (EC 1.2.7.7): pyruvate + CoA + oxidized ferredoxin = acetyl-CoA + CO2 + reduced ferredoxin + 2 H+
   note: natural substrates, generic, protein
   ids: KEGG R01196; MetaCyc PYRUFLAVREDUCT-RXN; BRENDA BR29433
- formate C-acetyltransferase (EC 2.3.1.54) [Escherichia coli K-12 pflB, tdcE]: acetyl-CoA + formate = CoA + pyruvate
   note: natural substrates
   ids: KEGG R00212; MetaCyc PYRUVFORMLY-RXN; SABIO-RK 146; BRENDA BR44056
Gene names in square brackets are Swiss-Prot proteins with that EC number.

Pathway: reductive monocarboxylic acid cycle (MetaCyc pathway; reactions matched in BKMS-react)